Pathway figure: Activation and function of PI3K/Akt signaling in CD8 T cell
Paper: Role of PI3K/Akt signaling in memory CD8 T cell differentiation. Eui Ho Kim, et al. Front Immunol. 2013;4:20. PMC3561661, F1
Automatic matches of the figure's words to Homo sapiens gene names (unchecked): APC, PTEN, PDK1, CD28, TSC2, TSC1, CTNNB1, RHEB, IL7R, KLF2, LEF1, EOMES, MYC
Automatic matches of the figure's words to Mus musculus gene names (unchecked): Apc, Pten, Pdk1, Cd28, Tsc2, Tsc1, Ctnnb1, Rheb, Il7r, Klf2, Lef1, Eomes, Myc

Caption: Activation and function of PI3K/Akt signaling in CD8 T cell. Upon engagement of the TCR by peptide/MHC I complex, PI3 kinase (PI3K) is activated in CD8 T cells. Signals from costimulation, cytokines, and chemokines can also activate the PI3K. At the plasma membrane, activated PI3K phosphorylates PIP2 to generate PIP3, which recruit PH domain-containing proteins such as Akt and PDK1. Full activation of the Ser/Thr kinase Akt requires phosphorylations by PDK1 and mTORC2. In the cytosol, Akt phosphorylates and inhibits TSC1/2, a negative regulatory complex of mTORC1, which in turn promotes mTORC1-mediated protein synthesis and cell growth through modulating S6K and 4E-BP. Cytosolic Akt also inhibits GSK3, and regulates glucose metabolism and the canonical Wnt/β-catenin pathway. In addition, Akt translocates to the nucleus, and triggers the nuclear exclusion of FOXO transcription factors that are important for cell quiescence and apoptosis. AMPK senses cellular energy status by interacting with ADP/AMP and LKB1 and regulates cellular metabolism by antagonizing mTORC1-mediated glycolysis.
